OR1C1 (Homo sapiens): relations recorded in Comparative Toxicogenomics Database

OR1C1 is affected by aflatoxin B1 [PMID 27153756]; benzo[a]pyrene [PMID 27901495]; bisphenol A [PMID 29275510, 31601247]; crocidolite asbestos [PMID 17331233]; fulvestrant [PMID 31601247]; methotrexate [PMID 24449571].